Amino Acid-Induced Impairment of Insulin Signaling and Involvement of G-Protein Coupling Receptor
Amino Acid-Induced Impairment of Insulin Signaling and Involvement of G-Protein Coupling Receptor. Nur Fatini Zakaria, et al. Nutrients. 2021 Jul;13(7):2229. PMC8308393, F1

Schematic diagram of the general insulin signaling pathway in cells mediated through IR/RTK. The phosphorylation of RTK recruits various downstream regulatory proteins. The insulin signal is transduced among the target proteins/enzymes until GLUT4 vesicle fusion with the plasma membrane of the cell: CaSR, calcium-sensing receptor; IRS, insulin receptor substrate; p85, phospho-PI3 kinase p85; PI3K, phosphoinositide 3-kinases; PIP2, phosphatidylinositol 4,5-bisphosphate; PIP3, phosphatidylinositol 3,4,5-bisphosphate; PDK1, phosphoinositide-dependent protein kinase-1; mTORC (1/2), mammalian/mechanistic target of rapamycin complex (1/2); Akt, protein kinase B; AS160, Akt substrate of 160 kDa; GLUT4, glucose transporter 4; GSK3, glycogen synthase kinase; GS, glycogen synthase; p70S6K, ribosomal protein S6 kinase beta-1 (S6K1); P, phosphate. Phosphorylation activation (black arrow). Phosphorylation inhibition (red arrow).
